Organisms with evidence: Glycine max, Arabidopsis thaliana, Cucumis melo, Cucumis sativus, Oryza sativa, Vicia faba
Source: PlantCyc 17.0

Steps:
1. α-D-galactopyranose + ATP <=> H+ + α-D-galactose 1-phosphate + ADP (EC 2.7.1.6)
   enzyme: galactokinase [Vicia faba], gene not recorded; activated by Co2+, Mn2+, Mg2+; inhibited by Cu2+, ADP (noncompetitive), α-D-galactose 1-phosphate (competitive), Hg2+, Zn2+; evidence: PMID 6617655. Note: Galactokinase is the first committed enzyme of the Leloir pathway of D-galactose metabolism (UDP-galactose biosynthesis (salvage pathway from galactose using UDP-glucose)). It allows the conversion of galactose into galactose-1-phosphate. Galactose-1-phosphate is known to be interfere with the metabolism of D-hexoses and is a possible cause of galactose toxicity in plants; it has therefore been proposed that galactokinase plays an important role in the regulation of hexose metabolism. The enzyme purified from Vicia faba was shown to use ATP as efficient phosphate donor; CTP, GTP and UTP are not effective substitutes. The enzyme was also shown to require metal ions (Mg2+ > Co2+ > Mn2+ > Ni2+ > Ca2+) for activity whereas heavy metals ions and sulphydryl reagents were inhibitory, indicating the participation of -SH group(s) in the enzymatic reaction.
   enzyme: galactokinase [Cucumis melo], encoded by GALK; evidence: PMID 16829585. Note: A cDNA clone was isolated from melon fruits, the cDNA was heterologously expressed in E.coli. The cDNA encoded a gene that shares identity with plant galactokinase. This enzyme catalyzes the first step of galactose metabolism by phosphorylating α-D-galactose to α-D-galactose 1-phosphate.
   enzyme: galactokinase [Arabidopsis thaliana], encoded by AGK1 (AT3G06580); evidence: PMID 9225860, 19509290. Note: Galactokinase is the first committed enzyme of the Leloir pathway of D-galactose metabolism (UDP-galactose biosynthesis (salvage pathway from galactose using UDP-glucose)). It allows the conversion of galactose into galactose-1-phosphate. Galactose-1-phosphate is known to be interfere with the metabolism of D-hexoses and is a possible cause of galactose toxicity in plants; it has therefore been proposed that galactokinase plays an important role in the regulation of hexose metabolism. The Arabidopsis thaliana AGK1 gene was shown to complement a Saccharomyces cerevisiae Δgal1 galactokinase mutant and its direct activit has been demonstrated in vitro.
2. H+ + α-D-galactose 1-phosphate + UTP <=> UDP-α-D-galactose + pyrophosphate (EC 2.7.7.64, 2.7.7.10)
   enzyme: UDP-galactose pyrophosphorylase [Cucumis melo], gene not recorded. Note: Rapid galactose metabolism is required in the final stages of maturation of muskmelon (Cucumis melo L.) fruits. The free galactose liberated from the degradation of raffinose family oligosaccharides is first phosphorylated to galactose-1-phosphate. This compound is then converted to UDP-galactose by UDP-galactose pyrophosphorylase in the presence of UTP. The enzyme purified from Cucumis melo (fraction III) was also shown to have UDP-glucose pyrophosphorylase activity (incidentally, another fraction (fraction I) of the same preparation was shown to have UDP-glucose pyrophosphorylase activity but not UDP-galactose pyrophosphorylase activity).
   enzyme: UDP-D-galactose pyrophosphorylase [Arabidopsis thaliana], encoded by AT5G52560; evidence: PMID 16757173, 19509290. Note: USP is a UDP-sugar pyrophosphorylase with a broad substrate specificity [PMID 16757173, 17341835]. Therefore it is likely to participate in several related nucleotide sugar salvage pathways. It may also contribute to the de novo biosynthesis of UDP-GlcA via the UDP-α-D-glucuronate biosynthesis (from myo-inositol) pathway. In one study, it was shown to have a preference for α-D-glucuronate 1-phosphate in the forward direction and UDP-α-D-glucuronate in the reverse direction in vitro. The enzyme also had a strict preference for UTP as a nucleotide donor and required Mn2+ or Mg2+ but did not function with Ca2+. There is some disagreement about whether the enzyme acts on β-L-arabinose 1-phosphate and α-D-xylose 1-phosphate at physiologically relevant levels [PMID 16757173, 17341835]. There was also no direct characterization of the ability of USP to act on α-D-galacturonate 1-phosphate (GalA-1-P), however, if purified recombinant USP is added to a reaction mixture containing the products of GalAK, including GalA-1-P, then UDP-α-D-galacturonate is formed. Expression analysis indicates that USP transcripts are present in Arabidopsis seedlings, rosettes, and inflorescences and UDP-glucuronate pyrophosphorylase activity can also be detected in these organs and tissues although it cannot be conclusively attributed to USP.
   enzyme: UDP-D-galactose pyrophosphorylase [Pisum sativum], encoded by USP; evidence: PMID 15326166. Note: The Pisum sativum USP gene was shown to encode a UDP-sugar pyrophosphorylase (UTP:monosaccharide 1-phosphate uridylyltransferase). The enzyme appears to have a preference for galactose 1-phosphate and glucose 1-phosphate as substrates, but is also able to utilize several monosaccharides 1-phosphate including glucuronate 1-phosphate, arabinose 1-phosphate or xylose 1-phosphate. Comparatively, N-acetylglucosamine 1-phosphate is a poor substrate while mannose 1-phosphate and L-fucose 1-phosphate do not serve as substrates. The reaction is reversible and has an absolute requirement for divalent cations such as Mg2+ and Mn2+ for activity.
   enzyme: UDP-galactose/glucose pyrophosphorylase [Cucumis melo], encoded by UGGPase. Note: A cDNA clone was isolated from fruits of melon. The cDNA was recombinantly expressed in E.coli, purified and characterized. The cDNA encodes a gene UGGPase. Gene expression studies shows the enzyme to be activie in young fruits tissues. This enzyme can utilize both Glc-1-P and Gal-1-P as substrate to synthesize the respective nucleotide sugars.
   enzyme: UTP:galactose-1-phosphate uridylyltransferase [Arabidopsis thaliana], encoded by AT5G18200; evidence: PMID 16519510
   enzyme: UDP-galactose pyrophosphorylase [Cucumis sativus], gene not recorded; inhibited by pyrophosphate (noncompetitive). Note: UDP-galactose pyrophosphorylase catalyses the conversion of galactose-1-phosphate into UDP-galactose in the presence of UTP. The UDP-galactose pyrophosphorylase (UDP-Gal PPase) purified from Cucumis sativus (fraction II) was also shown to have UDP-glucose pyrophosphorylase (UDP-Glc PPase) activity (incidentally, another fraction (fraction I) of the same preparation was shown to have UDP-glucose pyrophosphorylase activity but not UDP-galactose pyrophosphorylase activity). The pH optimum of fraction II was shown to be 6.0 but the enzyme retained 75% of its activity at pH 7.2. Additionally it was shown that the UDP-Glc- and UDP-Gal PPase activities of fraction I and II, respectively, were differentially affected by heat: after 2.5 min at 56? C, about 50% of UDP-Glc PPase activity had been inactivated whereas over 80% of UDP-Gal PPase activity had been inactivated by the same treatment.
3. UDP-α-D-galactose <=> UDP-α-D-glucose (EC 5.1.3.2)
   enzyme: UDP-glucose 4-epimerase [Arabidopsis thaliana], gene not recorded; evidence: PMID 16644739. Note: The enzyme was shown to form a homo- or heterodimer with itself or the other UGE proteins (UGE1,2,4,5). The enzyme was recombinantly expressed in E. coli; the purified recombinant enzyme was confirmed to have UDP-glucose 4-epimerase activity.
   enzyme: UDP-glucose 4-epimerase [Arabidopsis thaliana], encoded by AT1G12780; evidence: PMID 16644739, 8615692. Note: UDP-glucose 4-epimerase catalyses the interconversion of the sugar nucleotides UDP-glucose and UDP-galactose via a UDP-4-keto-hexose intermediate. The Arabidopsis thaliana UGE gene was shown to complement a Saccharomyces cerevisiae Δgal10 mutant impaired in their growth on galactose. The activity of the enzyme was shown to be dependent on NAD+ as a noncovalently bound cofactor. In its reduced NADH form, the cofactor was shown to inhibit that activity of the enzyme. The recombinant enzyme was shown to be only moderately sensitive to high concentration of salts (addition of 400 mM NaCl caused an inhibition of activity of 31% ). The enzyme was later shown to form a homo- or heterodimer with itself or the other UGE proteins (UGE2-5). The enzyme was recombinantly expressed in E. coli; the purified recombinant enzyme was confirmed to have UDP-glucose 4-epimerase activity.
   enzyme: UDP-galactose 4-epimerase [Vicia faba], gene not recorded; inhibited by NADH (competitive). Note: UDP-glucose 4-epimerase catalyses the interconversion of the sugar nucleotides UDP-glucose and UDP-galactose via a UDP-4-keto-hexose intermediate. The enzyme was purified 800-fold from a crude extract of Vicia faba to a final specific activity of 660 units/mg protein. The activity of the enzyme was shown to be dependent on NAD+ as a noncovalently bound cofactor. In its reduced NADH form, the cofactor was shown to inhibit that activity of the enzyme.
   enzyme: UDP-glucose 4-epimerase [Arabidopsis thaliana], gene not recorded; evidence: PMID 16644739. Note: The enzyme was shown to form a homo- or heterodimer with itself or the other UGE proteins (UGE1-3,5). The enzyme was recombinantly expressed in E. coli; the purified recombinant enzyme was confirmed to have UDP-glucose 4-epimerase activity.
   enzyme: UDP-glucose 4-epimerase [Arabidopsis thaliana], gene not recorded; evidence: PMID 16644739. Note: The enzyme was shown to form a homo- or heterodimer with itself or the other UGE proteins (UGE1-4). The enzyme was recombinantly expressed in E. coli; the purified recombinant enzyme was confirmed to have UDP-glucose 4-epimerase activity.
   enzyme: UDP-glucose 4-epimerase [Arabidopsis thaliana], gene not recorded; evidence: PMID 16644739. Note: The enzyme was shown to form a homo- or heterodimer with itself or the other UGE proteins (UGE1,3-5). The enzyme was recombinantly expressed in E. coli; the purified recombinant enzyme was confirmed to have UDP-glucose 4-epimerase activity.
   enzyme: UDP-D-glucose/UDP-D-galactose 4-epimerase [Arabidopsis thaliana], encoded by AT1G12780; evidence: PMID 16644739, 8615692. Note: UDP-glucose 4-epimerase catalyses the interconversion of the sugar nucleotides UDP-glucose and UDP-galactose via a UDP-4-keto-hexose intermediate. The Arabidopsis thaliana UGE gene was shown to complement a Saccharomyces cerevisiae Δgal10 mutant impaired in their growth on galactose. The activity of the enzyme was shown to be dependent on NAD+ as a noncovalently bound cofactor. In its reduced NADH form, the cofactor was shown to inhibit that activity of the enzyme. The recombinant enzyme was shown to be only moderately sensitive to high concentration of salts (addition of 400 mM NaCl caused an inhibition of activity of 31% ). The protein was recently expressed in and purified from Escherichia coli where its kinetic propeties were determined. In this study, UGEs were shown to be most active at neutral to alkaline pH and increasingly inhibited at weakly acidic pH. The protein was also shown to form a dimeric complex either with itself (homodimeric) or with other UGEs (heterodimeric).

Genes (7): GALK, AGK1, AT5G52560, USP, UGGPase, AT5G18200, AT1G12780

Pathway name: D-galactose detoxification

Identifier: PWY-3821
Pathway class: Detoxification
Expected taxonomic range: Embryophyta
References: PMID 10525291, 12419184, 15134748, 19564155, 16664445, 9225860

Summary:
Even at low concentrations, free galactose and its derivatives are toxic to plants. This has been shown to be due to the inhibition of incorporation of glucose into cellulose, which in turns results in an inhibition of elongation of growth. However the molecular basis galactose toxicity is unclear. Feeding inhibitory concentrations of external galactose to intact roots is linked to an increase in galactose-1-phosphate but a decrease of UDP-galactose. It was shown that galactose-1-phosphate can act as a competitive inhibitor of UTP:glucose-1-phosphate uridyl transferase thereby inhibiting the formation of UDP-glucose, a precursor of cellulose biosynthesis (note that it was subsequently argued that the concentration of galactose-1-phosphate used in the experiment is unlikely to be physiological [PMID 9225860]. Other studies using galactose-resistant cell lines offered UDP-galactose as the main toxic metabolite (resistant lines were characterized by increased levels of UDP-galactose-4-epimerase). Irrespective of the exact mode of toxicity, plants must exercise a tight control over the levels of free galactose and its phosphorylated derivatives. Although galactose degradation is often understood to occur via the transfer of the UDP moiety of UDP-glucose to galactose-1-phosphate to form UDP-galactose (Leloir pathway, see UDP-galactose biosynthesis (salvage pathway from galactose using UDP-glucose)), the degradation of galactose has also been shown in plants to occur via the conversion of galactose-1-phosphate to UDP-galactose by an uridyltransferase using UTP as uridine diphosphate source. The uridylation of galactose-1-phosphate is followed by the epimerization of UDP-galactose into UDP-glucose which is thought to play a central role as 'branch point' metabolite (formation of glucose-1-phosphate for energy needs, synthesis of transportable sucrose, or cell-wall synthesis in developing seedlings).
